Pathway figure: miR-21-associated signaling pathways enrolled in HCC metastasis
Paper: The Role of miRNA-21 in the Metastasis of Hepatocellular Carcinoma as a Therapeutic Target. Mahdi Alaee, et al. Int J Hematol Oncol Stem Cell Res. 2026 Jan 1;20(1). PMC13255715, F2
Text mining of the figure suggests these Homo sapiens genes: MIR21, PTEN, RHOD, RECK

Caption: miR-21-associated signaling pathways enrolled in HCC metastasis. A) The inhibitory impact of miR-21 on PDCD4 causes AP-1 activation, and MMP arises as a result. B) Also, KLF5 reduces once miR-21 increases. C) MiR-21 lessens the amount of activated PTEN, further promoting the P13K/AKT pathway, leading to EMT activation. D) RhoB acts as a tumor suppressor reduced by the activity of miR-21, causing NF-κB activation and MMP enhancement. E) the reduction in hSulf-1 following the miR-21 enhancement causes lower desulfation and higher sulfation of HSPG bonds, resulting in MAPK/ERK activation, which mediates ZEB-1 activation and eventually EMT promotion. F) Reck decreases under the impact of miR-21, causing escalated levels of MMPs. G) Lower TIMP-3 amounts after being inhibited by miR-21 heighten MMPs and VEGF. A, B, C, D, E, F, and G processes ultimately lead to increased HCC metastasis
